TTK, TTK protein kinase (Homo sapiens)
======================================

Lipid-related gene in the LIPID MAPS Proteome Database (LMP006618). Gene ID 7272. UniProt P33981.

Synonyms: CT96; ESK; MPH1; MPS1; MPS1L1; PYT
Alternate names: dual specificity protein kinase TTK; cancer/testis antigen 96; monopolar spindle 1 kinase; monopolar spindle 1-like 1; phosphotyrosine picked threonine kinase; phosphotyrosine picked threonine-protein kinase
Map Location: 6q14.1
EC Number: 2.7.12.1
Summary: This gene encodes a dual specificity protein kinase with the ability to phosphorylate tyrosine, serine and threonine. Associated with cell proliferation, this protein is essential for chromosome alignment at the centromere during mitosis and is required for centrosome duplication. It has been found to be a critical mitotic checkpoint protein for accurate segregation of chromosomes during mitosis. Tumorigenesis may occur when this protein fails to degrade and produces excess centrosomes resulting in aberrant mitotic spindles. Alternative splicing results in multiple transcript variants. [provided by RefSeq, Nov 2009]
Catalytic Activity: ATP + a protein = ADP + a phosphoprotein.
Enzyme Regulation: Inhibited by the ATP-competitive kinase inhibitor, SP600125.
Function: Phosphorylates proteins on serine, threonine, and tyrosine. Probably associated with cell proliferation. Essential for chromosome alignment by enhancing AURKB activity (via direct CDCA8 phosphorylation) at the centromere, and for the mitotic checkpoint.
Similarity: Belongs to the protein kinase superfamily. Ser/Thr protein kinase family.
Similarity: Contains 1 protein kinase domain.
Subunit: Interacts with TPR; the interactions occurs in a microtubule-independent manner. {ECO
Tissue Specificity: Present in rapidly proliferating cell lines.
KEGG pathways: Cell cycle
GO function: ATP binding (IEA); protein serine/threonine kinase activity (TAS); protein serine/threonine/tyrosine kinase activity (IEA); protein tyrosine kinase activity (TAS)
GO process: chromosome separation (IEA); mitotic spindle assembly checkpoint (TAS); mitotic spindle organization (TAS); peptidyl-tyrosine phosphorylation (TAS); positive regulation of cell proliferation (TAS); positive regulation of pathway-restricted SMAD protein phosphorylation (TAS); spindle organization (TAS)
GO component: membrane (IDA); spindle (TAS)
Domains: Dual specificity protein kinase TTK; Protein kinase domain; Protein kinase, ATP binding site; Protein kinase-like domain; Serine/threonine-protein kinase, active site; Serine/threonine/dual specificity protein kinase, catalytic domain